MNXR110968: 4-hydroxy-3-methoxycinnamoyl-sugar hydrolase

Reaction: a feruloyl-polysaccharide + H2O = (E)-ferulate + Polysaccharide
Not balanced or not checked.
Compounds:
- a feruloyl-polysaccharide (MNXM17652; metacycM:Feruloyl-polysaccharides), C10H9O3*, charge 0, SMILES [*]C(=O)/C=C/C1=CC=C(O)C(OC)=C1
- H2O (WATER; mnx:WATER), H2O, charge 0, SMILES [H]O[H]
- (E)-ferulate (MNXM573; chebi:29749), C10H9O4, charge -1, SMILES COC1=CC(/C=C/C(=O)[O-])=CC=C1O
- Polysaccharide (MNXM77759; keggC:C00420), C18H32O16, charge 0, SMILES OCC1OC(OC2C(CO)OC(OC3C(CO)OC(O)C(O)C3O)C(O)C2O)C(O)C(O)C1O
EC numbers: 3.1.1.73 (feruloyl esterase)

The same reaction in each source database:
- KEGG R07292 (4-hydroxy-3-methoxycinnamoyl-sugar hydrolase): Feruloyl-polysaccharide + H2O <=> Ferulate + Polysaccharide
- MetaCyc 3.1.1.73-RXN: a feruloyl-polysaccharide + H2O => ferulate + a polysaccharide + H+
- ModelSEED rxn17779 (FAE-III, cinnamoyl ester hydrolase, FAEA, cinnAE, FAE-I, FAE-II; 3.1.1.73-RXN.c; 4-hydroxy-3-methoxycinnamoyl-sugar hydrolase; ferulic acid esterase, hydroxycinnamoyl esterase, hemicellulase accessory enzymes; feruloyl esterase): H2O + Feruloyl-polysaccharides = H+ + Ferulate + Polysaccharides
